Participants:
- (9Z,12Z,15Z)-octadecatrienoate [α-linolenate]: CHEBI:32387; formula C18H29O2, charge -1; SMILES CC/C=C\C/C=C\C/C=C\CCCCCCCC(=O)[O-]
- O2 [dioxygen]: CHEBI:15379; formula O2, charge 0; SMILES O=O
- (8R)-hydroperoxy-(9Z,12Z,15Z)-octadecatrienoate [8R-HPOTrE(1−)]: CHEBI:194406; formula C18H29O4, charge -1; SMILES CC/C=C\C/C=C\C/C=C\[C@@H](CCCCCCC(=O)[O-])OO
Reaction SMILES (left to right): CC/C=C\C/C=C\C/C=C\CCCCCCCC(=O)[O-].O=O>>CC/C=C\C/C=C\C/C=C\[C@@H](CCCCCCC(=O)[O-])OO
Status: approved, chemically balanced.

Enzymes curated in Swiss-Prot (1 proteins, 1 organisms):
- Pyricularia oryzae (strain 70-15 / ATCC MYA-4617 / FGSC 8958) (Rice blast fungus) (Magnaporthe oryzae): MGG_10859, Bifunctional dioxygenase (DOX)-epoxy alcohol synthase (EAS) (G4N2X9; physiological direction left-to-right; experimental; PMID:25121983)

Literature: PMID:26438098, PMID:25121983

These participants make up RHEA:75647: (9Z,12Z,15Z)-octadecatrienoate + O2 = (8R)-hydroperoxy-(9Z,12Z,15Z)-octadecatrienoate
